References for The DnaJ Homolog (DnaJ) Family (TC 8.A.192)
==========================================================

Barriot, R., J. Latour, M.P. Castanié-Cornet, G. Fichant, and P. Genevaux. (2020). J-Domain Proteins in Bacteria and Their Viruses. J. Mol. Biol. 432: 3771-3789.
Boal, F., M. Laguerre, A. Milochau, J. Lang, and P.A. Scotti. (2011). A charged prominence in the linker domain of the cysteine-string protein Cspα mediates its regulated interaction with the calcium sensor synaptotagmin 9 during exocytosis. FASEB J. 25: 132-143.
Drwesh, L., B. Heim, M. Graf, L. Kehr, L. Hansen-Palmus, M. Franz-Wachtel, B. Macek, H. Kalbacher, J. Buchner, and D. Rapaport. (2022). A network of cytosolic (co)chaperones promotes the biogenesis of mitochondrial signal-anchored outer membrane proteins. Elife 11:.
Fujibayashi, A., T. Taguchi, R. Misaki, M. Ohtani, N. Dohmae, K. Takio, M. Yamada, J. Gu, M. Yamakami, M. Fukuda, S. Waguri, Y. Uchiyama, T. Yoshimori, and K. Sekiguchi. (2008). Human RME-8 is involved in membrane trafficking through early endosomes. Cell Struct Funct 33: 35-50.
Girard, M. and P.S. McPherson. (2008). RME-8 regulates trafficking of the epidermal growth factor receptor. FEBS Lett. 582: 961-966.
Hon, T., H.C. Lee, A. Hach, J.L. Johnson, E.A. Craig, H. Erdjument-Bromage, P. Tempst, and L. Zhang. (2001). The Hsp70-Ydj1 molecular chaperone represses the activity of the heme activator protein Hap1 in the absence of heme. Mol. Cell Biol. 21: 7923-7932.
Lee, J., Y. Xu, L. Saidi, M. Xu, K. Zinsmaier, and Y. Ye. (2022). Abnormal triaging of misfolded proteins by adult neuronal ceroid lipofuscinosis-associated DNAJC5/CSPα mutants causes lipofuscin accumulation. Autophagy 1-20. [Epub: Ahead of Print]
Norris, A., C.T. McManus, S. Wang, R. Ying, and B.D. Grant. (2022). Mutagenesis and structural modeling implicate RME-8 IWN domains as conformational control points. PLoS Genet 18: e1010296.
Sharma, M., J. Burré, P. Bronk, Y. Zhang, W. Xu, and T.C. Südhof. (2012). CSPα knockout causes neurodegeneration by impairing SNAP-25 function. EMBO. J. 31: 829-841.